Text mining of the figure suggests these Homo sapiens genes: RYK, GSK3B, APC, RHO, CTNNB1, SRC

Caption: Evolution of Wnt pathways. Proteins involved in different Wnt pathways (A–D) are shown and labeled according to their occurrence in protozoans (yellow), pre-bilaterians (green), and bilaterians (blue). (A) Binding of Wnt to Frizzled receptor and LRP activates β-catenin/TCF signaling. The β-catenin destruction complex, including APC, Axin, GSK3β, and CKI, sequesters and phosphorylates β-catenin. Phosphorylation of LRP is crucial for Wnt/β-catenin signaling. (B) Binding of Wnt to the receptor tyrosine kinase (RTK) Ror2 activates Jnk and inhibits β-catenin/TCF signaling. (C) Frizzled receptors in planar cell polarity (PCP) of vertebrates act via downstream messengers including Dishevelled (Dvl), small Rho GTPases, Jnk, or Ca2+. In flies, PCP can be activated independently of Wnt-Frizzled binding (?). (D) Binding of Wnt proteins to RYK RTKs results in the activation of Src proteins. (Adapted from ; reprinted, with permission, from the authors.)
Paper: The Evolution of the Wnt Pathway. Thomas W. Holstein. Cold Spring Harb Perspect Biol. 2012 Jul;4(7):a007922. PMC3385961, F1
Pathway figure: Evolution of Wnt pathways
